Organism: Lactobacillus acidophilus NCFM
Source: RegPrecise 3
Regulator type: RNA regulatory element
Size: 7 genes in 4 operons
Method: comparative genomics reconstruction; positions are relative to the first gene's start codon

Regulated operons:
Operon metQ
  Element: AAAAAATCTTGATGA... at -270 (score 92)
  metQ (LBA1395): Methionine ABC transporter substrate-binding protein
Operon metE2-rhc
  Element: AAGCGACGAAGAAAA... at -308 (score 75.5)
  metE2 (LBA1080): Methionine synthase II, vitamin-B12 independent (EC 2.1.1.14)
  rhc (LBA1081): S-ribosylhomocysteine lyase (EC 4.4.1.21) / Autoinducer-2 production protein LuxS
Operon oppA
  Element: ATTAAGCAATGACAA... at -309 (score 76.9)
  oppA (LBA1961): ABC-type oligopeptide transport system, periplasmic component
Operon metQ-metN-metP
  Element: TAAACATCTTGAAGA... at -287 (score 91.6)
  metQ (LBA0904): Methionine ABC transporter substrate-binding protein
  metN (LBA0905): Methionine ABC transporter ATP-binding protein
  metP (LBA0906): Methionine ABC transporter permease protein

Regulon: T-box(Met) regulon
Biological process: Amino acid metabolism
Effector: Met-tRNA
Regulator family: RF00230
Regulog: T-box(Met) - Lactobacillaceae
